Reaction: GDP + H(+) + dGMP = GTP + 2'-deoxyguanosine
Mass and charge balanced.
Compounds:
- GDP (MNXM1103285; chebi:58189), C10H12N5O11P2, charge -3, SMILES NC1=NC2=C(N=CN2[C@@H]2O[C@H](COP(=O)([O-])OP(=O)([O-])[O-])[C@@H](O)[C@H]2O)C(=O)N1
- H(+) (MNXM1; mnx:PROTON), H, charge 1, SMILES [H+]
- dGMP (MNXM736654; chebi:57673), C10H12N5O7P, charge -2, SMILES NC1=NC2=C(N=CN2[C@H]2C[C@H](O)[C@@H](COP(=O)([O-])[O-])O2)C(=O)N1
- GTP (MNXM1103553; chebi:37565), C10H12N5O14P3, charge -4, SMILES NC1=NC2=C(N=CN2[C@@H]2O[C@H](COP(=O)([O-])OP(=O)([O-])OP(=O)([O-])[O-])[C@@H](O)[C@H]2O)C(=O)N1
- 2'-deoxyguanosine (MNXM647; chebi:17172), C10H13N5O4, charge 0, SMILES NC1=NC2=C(N=CN2[C@H]2C[C@H](O)[C@@H](CO)O2)C(=O)N1

The same reaction in each source database:
- SABIO-RK: GTP + Deoxyguanosine = dGMP + GDP

Names: deoxyguanosine kinase
EC numbers: 2.7.1.113 (deoxyguanosine kinase)
Source identifiers: SABIO-RK 13385
MetaNetX MNXR132000
